A lipid-related gene of Macaca mulatta (LIPID MAPS Proteome Database).

KEGG pathways: Metabolic pathways; Steroid biosynthesis
GO function: intramolecular transferase activity (IEA)
GO process: cholesterol biosynthetic process (IEA)
GO component: lipid particle (IEA); membrane (IEA)
Domains: Prenyltransferase/squalene oxidase; Squalene cyclase; Terpene synthase, conserved site; Terpenoid cyclases/protein prenyltransferase alpha-alpha toroid

The entry described above is LSS, lanosterol synthase (2,3-oxidosqualene-lanosterol cyclase) (Macaca mulatta).